Metabolic Reprogramming of Thyroid Cancer Cells and Crosstalk in Their Microenvironment
Metabolic Reprogramming of Thyroid Cancer Cells and Crosstalk in Their Microenvironment. Lisha Bao, et al. Front Oncol. 2021;11:773028. PMC8674491, F3

Cancer cell metabolism and crosstalk in the TME. Cancer cells undergo metabolic changes including activation of aerobic glycolytic, enhanced FA synthesis and increased uptake of glutamine supply for bioenergetics through tricarboxylic acid (TCA) cycle and support biosynthesis of proteins. Nutrient depletion, accumulation of ‘waste’ metabolites and aberrant signaling molecules in TME influence the function and proliferation of both cancer cells and immune or stromal cells. Gln, glutamine; Glu, Glutamate; Cys, cysteine; GSH, glutathione; Cly, glycine; TG, triglyceride; FA, fatty acids; PPP, pentose phosphate pathway; NADH, nicotinamide adenine dinucleotide; NADPH, nicotinamide adenine dinucleotide phosphate; HETE, thromboxane hydroxiepoxyeicosate-traenoic acid; PEG2, prostaglandin E2; COX-2, cyclooxygenases-2; G-6-P, glucose-6-phosphate; IDO, Indoleamine 2, 3-dioxygenase; MCT, monocarboxylate transporter; GLUT, glucose transporter; VEGF, vascular endothelial growth factor; LDHA, lactate dehydrogenase A; GS, glutamine synthetase; NFTA, nuclear factor of activated T cells; AHR, aryl hydrocarbon receptor; A2AR, Adenosine 2A receptor; Csk, C-terminal Src kinase; Lck, lymphocyte-specific protein tyrosine kinase; Teff, effector T cells; Treg, regulatory T cells.

Automatic matches of the figure's words to Homo sapiens gene names (unchecked): LDHA, MTOR, TNF, FAS, TG, AHR, LCK, CSK
